Nerol + NADP+ <=> cis-Citral + NADPH + H+
KEGG reaction R08083

Equation:
Nerol + NADP+ <=> cis-Citral + NADPH + H+

Compounds:
- NADPH (C00005, C21H30N7O17P3)
- NADP+ (C00006, C21H29N7O17P3)
- H+ (C00080, H)
- cis-Citral (C09847, C10H16O)
- Nerol (C09871, C10H18O)

Substrate-product pairs:
- NADPH / NADP+ (RC00001)
- cis-Citral / Nerol (RC00649)

Pathways:
- Pinene, camphor and geraniol degradation (map00907)
- Microbial metabolism in diverse environments (map01120)

Enzymes:
- geraniol dehydrogenase (NADP+) (EC 1.1.1.183)

Orthologs:
- alcohol/geraniol dehydrogenase (NADP+) (ahr, K12957): E. coli ahr

Comment:
- nerol dehydrogenase
